fanconi anemia core complex 100 kDa subunit
KEGG ortholog K10993
Symbol: FAAP100

[Pathways]
Fanconi anemia pathway (map03460)

[Functional classification]
KEGG Orthology (KO) > Brite Hierarchies > Protein families: genetic information processing > DNA repair and recombination proteins
DNA repair and recombination proteins > Eukaryotic type > DSBR (double strand breaks repair) > FA (Fanconi anemia) pathway > FA core complex

[Genes in model organisms]
Homo sapiens (human): FAAP100
Mus musculus (house mouse): Faap100
Rattus norvegicus (rat): Faap100
Danio rerio (zebrafish): faap100

[References]
Ling C et al. FAAP100 is essential for activation of the Fanconi anemia-associated DNA damage response pathway. EMBO J 26:2104-14 (2007) doi:10.1038/sj.emboj.7601666
